# pmh1

Organism: Schizosaccharomyces pombe
Source: Gene Ontology annotations (PomBase)

Activated targets (1):
- mcs6 (SPBC19F8.07), transcription factor TFIIH associated cyclin-dependent protein kinase Mcs6: target of cyclin-dependent protein serine/threonine kinase activator activity, direct assay, PMID 15829570

Regulator gene: SPBC776.18c, transcription factor TFIIK complex ubiquitin-protein ligase E3 subunit, Pmh1
